Sodium transport ATPase 2 (ENA2, YDR039C, UniProt Q01896)

Organism: Saccharomyces cerevisiae S288C
EC: 7.2.2.3
Location: Cell membrane; Multi-pass membrane protein
General function: Involved in nucleotide binding
Specific function: This magnesium-dependent enzyme catalyzes the hydrolysis of ATP coupled with the transport of sodium or lithiums ions to allow salt tolerance

Metabolites:
Sodium; Adenosine triphosphate; water; phosphate; ADP

Gene Ontology:
Component: cell part; membrane; membrane part; intrinsic to membrane; integral to membrane
Function: ATPase activity, coupled to transmembrane movement of ions; ATPase activity, coupled to transmembrane movement of ions, phosphorylative mechanism; binding; hydrolase activity, acting on acid anhydrides; catalytic activity; nucleoside binding; hydrolase activity, acting on acid anhydrides, catalyzing transmembrane movement of substances; purine nucleoside binding; adenyl nucleotide binding; adenyl ribonucleotide binding; ATP binding; transporter activity; transmembrane transporter activity; hydrolase activity; substrate-specific transmembrane transporter activity; ion transmembrane transporter activity
Process: nucleotide metabolic process; ion transport; purine nucleotide metabolic process; purine nucleotide biosynthetic process; metabolic process; cation transport; purine nucleoside triphosphate biosynthetic process; purine ribonucleoside triphosphate biosynthetic process; ATP biosynthetic process; nitrogen compound metabolic process; establishment of localization; cellular nitrogen compound metabolic process; transport; nucleobase, nucleoside, nucleotide and nucleic acid metabolic process; nucleobase, nucleoside and nucleotide metabolic process; nucleoside phosphate metabolic process

References:
PMID 8437581, PMID 7664728, PMID 9169867, PMID 14562095, PMID 14562106, PMID 16847258